Reaction: RNA fragment (MNXM21612) + DNA-Holder (MNXM511577) = RNA-DNA-hybrids (MNXM741355) + H2O (WATER)
Not balanced or not checked.
Compounds:
- RNA fragment (MNXM21612; chebi:82726)
- DNA-Holder (MNXM511577; seedM:cpd26894)
- RNA-DNA-hybrids (MNXM741355; seedM:cpd28039), C30H42O41P8*10, charge -8, SMILES [*]OP(=O)([O-])OC[C@H]1O[C@@H]([*])C[C@@H]1OP(=O)([O-])OC[C@H]1O[C@@H]([*])C[C@@H]1OP(=O)([O-])OC[C@H]1O[C@@H]([*])C[C@@H]1OP(=O)([O-])O[*].[*]OP(=O)([O-])OC[C@H]1O[C@@H]([*])[C@H](O)[C@@H]1OP(=O)([O-])OC[C@H]1O[C@@H]([*])[C@H](O)[C@@H]1OP(=O)([O-])OC[C@H]1O[C@@H]([*])[C@H](O)[C@@H]1OP(=O)([O-])O[*]
- H2O (WATER; mnx:WATER), H2O, charge 0, SMILES [H]O[H]

The same reaction in each source database:
- ModelSEED: H2O + RNA-DNA-hybrids = DNA-Holder + RNA-Fragments

Names: exoribonuclease H; 3.1.13.2-RXN.c; retroviral reverse transcriptase RNaseH
EC numbers: 3.1.13.2 (exoribonuclease H)
Source identifiers: ModelSEED rxn17796
MetaNetX MNXR174243
